DNA-directed RNA polymerase I complex
Organism: Schizosaccharomyces pombe 972h-
Complex Portal accession: CPX-8907
Also called: RNAPI complex

Catalyzes the transcription of ribosomal RNA from a DNA template by acting as a nucleotidyl transferase that polymerizes ribonucleotides at the 3' end of an RNA transcript synthesizing precursors of rRNAs

Properties: RNAPI forms a reversible dimer in response to environmental stress, such as nutrient deprivation which has been suggested to act as a storage mechanism.

Gene Ontology: RNA polymerase I complex (GO:0005736); RNA polymerase I transcription regulatory region sequence-specific DNA binding (GO:0001163); nucleus (GO:0005634); DNA-directed RNA polymerase activity (GO:0003899); transcription initiation at RNA polymerase I promoter (GO:0006361); transcription elongation by RNA polymerase I (GO:0006362); termination of RNA polymerase I transcription (GO:0006363); rRNA binding (GO:0019843); nucleolar large rRNA transcription by RNA polymerase I (GO:0042790)

Components:
1. zinc(2+) (CHEBI:29105)
2. rpb10 (DNA-directed RNA polymerases I, II, and III subunit RPABC5, UniProt O13877)
3. rpa43 (DNA-directed RNA polymerase I subunit rpa43, UniProt O43036)
4. rpc40 (DNA-directed RNA polymerases I and III subunit RPAC1, UniProt O94616)
5. rpa12 (DNA-directed RNA polymerase I subunit RPA12, UniProt O94703)
6. rpa1 (DNA-directed RNA polymerase I subunit rpa1, UniProt P15398)
7. rpb6 (DNA-directed RNA polymerases I, II, and III subunit RPABC2, UniProt P36595)
8. rpc10 (DNA-directed RNA polymerases I, II, and III subunit RPABC4, UniProt P48011)
9. rpc19 (DNA-directed RNA polymerases I and III subunit RPAC2, UniProt Q09177)
10. rpb5 (DNA-directed RNA polymerases I, II, and III subunit RPABC1, UniProt Q09191)
11. rpb8 (DNA-directed RNA polymerases I, II, and III subunit RPABC3, UniProt Q92399)
12. ker1 (DNA-directed RNA polymerase I subunit rpa14, UniProt Q9P7P1)
13. rpa2 (Probable DNA-directed RNA polymerase I subunit RPA2, UniProt Q9P7X8)

EC: 2.7.7.6
Rhea reactions: RHEA:21248
PDB structures: 7AOD, 7AOC
EMDB maps: EMD-11841, EMD-11840, EMD-11842
Evidence: physical interaction evidence used in manual assertion (ECO:0000353); wwpdb:7AOE
References: PMID 34055890, PMID 33536435, PMID 16877568